Organism: Ruthia magnifica subsp. Calyptogena magnifica

Sub-pathway: pyridoxal 5'-phosphate from pyridoxamine 5'-phosphate
Step 1 of 1: Pyridoxine/pyridoxamine 5'-phosphate oxidase, gene pdxH (Rmag_0434), UniProt A1AW86, EC 1.4.3.5
  pyridoxamine 5'-phosphate + O2 + H2O = pyridoxal 5'-phosphate + H2O2 + NH4(+) [RHEA:15817]
  pyridoxine 5'-phosphate + O2 = pyridoxal 5'-phosphate + H2O2 [RHEA:15149]
  Cofactors: FMN
  Evidence for the pathway: by sequence model

Sub-pathway: pyridoxal 5'-phosphate from pyridoxine 5'-phosphate
Step 1 of 1: Pyridoxine/pyridoxamine 5'-phosphate oxidase, gene pdxH (Rmag_0434), UniProt A1AW86, EC 1.4.3.5
  pyridoxamine 5'-phosphate + O2 + H2O = pyridoxal 5'-phosphate + H2O2 + NH4(+) [RHEA:15817]
  pyridoxine 5'-phosphate + O2 = pyridoxal 5'-phosphate + H2O2 [RHEA:15149]
  Cofactors: FMN
  Function: Catalyzes the oxidation of either pyridoxine 5'-phosphate (PNP) or pyridoxamine 5'-phosphate (PMP) into pyridoxal 5'-phosphate (PLP).
  Evidence for the pathway: by sequence model

Pathway: pyridoxal 5'-phosphate salvage (cofactor metabolism) in Ruthia magnifica subsp. Calyptogena magnifica.
